aminomethylphosphonic acid (AMPA)
Homo sapiens, Comparative Toxicogenomics Database, MeSH C000710227

Aminomethylphosphonic acid (AMPA) results in increased expression of mRNA:
- APAF1, BAX, BCL2A1, BCL2L11, CASP3, CASP7, CASP9, CD40LG, CTSB, DENND4A, FASLG, HSPBAP1, INS, KCNIP1, MACO1, NFKB1, NOL3, PIK3C3, SNCA, SQSTM1, SYCP2, TNF, TP53 (PMID 31874349)
- ANAPC13, CCND1, CCNE2, CREB3L2, CTSO, CTSV, DUSP5, FAS, GADD45A, HSPA1A, HSPA1B, MAP2K3, MCL1, PLCG2, PMAIP1, SHC1, TNFRSF10B (PMID 31295307)
- ANXA1, CDH1, GAS5, GSTM3, TGFB1 (PMID 37047296)
- DNMT1, HDAC3 (PMID 33803994)

Aminomethylphosphonic acid (AMPA) results in decreased expression of mRNA:
- BNIP3, FAM162A, IL22RA2, ITPR3, KDR, LEPR, MMP7, PGK1, SOCS5, TUBA1A, VEGFA, YWHAQ (PMID 31295307)
- AKT1, BCL2, CAMK2A, CAMK2B, GAP43, TUBB3, WNT3A (PMID 31874349)
- IL6 (PMID 37047296)

Aminomethylphosphonic acid (AMPA) affects the expression of protein:
- GSTM3 (PMID 37047296)

Interactions in context:
- [Glyphosate results in increased abundance of aminomethylphosphonic acid (AMPA)] which affects the methylation of ESR1 promoter (PMID 35377194)
- [Glyphosate results in increased abundance of aminomethylphosphonic acid (AMPA)] which results in increased activity of GOT1 protein (PMID 36856429)
- [Glyphosate results in increased abundance of aminomethylphosphonic acid (AMPA)] which results in increased activity of GPT protein (PMID 36856429)
- [aminomethylphosphonic acid (AMPA) co-treated with 2,4-Dichlorophenoxyacetic Acid metabolite co-treated with Ethylenethiourea co-treated with desethylatrazine] results in decreased expression of IL1B protein (PMID 37236337)
- [Glyphosate results in increased abundance of aminomethylphosphonic acid (AMPA)] which affects the methylation of RNF39 promoter (PMID 35377194)
- [Glyphosate results in increased abundance of aminomethylphosphonic acid (AMPA)] which affects the methylation of TRIM31 promoter (PMID 35377194)
- [Glyphosate results in increased abundance of aminomethylphosphonic acid (AMPA)] which affects the methylation of UBE2W gene (PMID 35377194)

Effects on cell and tissue processes:
- aminomethylphosphonic acid (AMPA) results in decreased cell death, in Neurons, Cell Line, Tumor (PMID 31874349)
- aminomethylphosphonic acid (AMPA) affects cell population proliferation, in Prostate, Cell Line, Transformed (PMID 37047296)
- 6-hydroxy-2,5,7,8-tetramethylchroman-2-carboxylic acid inhibits the reaction [aminomethylphosphonic acid (AMPA) results in decreased cellular metabolic process], in Neurons, Cell Line, Tumor (PMID 31874349)
- Acetylcysteine inhibits the reaction [aminomethylphosphonic acid (AMPA) results in decreased cellular metabolic process], in Neurons, Cell Line, Tumor (PMID 31874349)
- aminomethylphosphonic acid (AMPA) affects cellular metabolic process, in Prostate, Cell Line, Transformed (PMID 37047296)
- aminomethylphosphonic acid (AMPA) affects cellular metabolic process, in Prostate, Cell Line, Tumor (PMID 37047296)
- aminomethylphosphonic acid (AMPA) results in decreased cellular metabolic process, in Neurons, Cell Line, Tumor (PMID 31874349)
- Melatonin inhibits the reaction [aminomethylphosphonic acid (AMPA) results in decreased cellular metabolic process], in Neurons, Cell Line, Tumor (PMID 31874349)
- Silybin inhibits the reaction [aminomethylphosphonic acid (AMPA) results in decreased cellular metabolic process], in Neurons, Cell Line, Tumor (PMID 31874349)
- aminomethylphosphonic acid (AMPA) results in increased cysteine-type endopeptidase activity, in Neurons, Cell Line, Tumor (PMID 31874349)
- Silybin inhibits the reaction [aminomethylphosphonic acid (AMPA) results in increased cysteine-type endopeptidase activity], in Neurons, Cell Line, Tumor (PMID 31874349)
- [Glyphosate results in increased abundance of aminomethylphosphonic acid (AMPA)] which affects DNA methylation on cytosine within a CG sequence, in Leukocytes (PMID 35377194)
- aminomethylphosphonic acid (AMPA) results in decreased glutathione transferase activity, in Prostate, Cell Line, Transformed (PMID 37047296)
- [Glyphosate results in increased abundance of aminomethylphosphonic acid (AMPA)] which results in increased inflammatory response, in Liver (PMID 36856429)
- aminomethylphosphonic acid (AMPA) affects lipid catabolic process, in Neurons, Cell Line, Tumor (PMID 31874349)
- [aminomethylphosphonic acid (AMPA) affects lipid catabolic process] which results in increased abundance of Malondialdehyde, in Neurons, Cell Line, Tumor (PMID 31874349)
- Silybin inhibits the reaction [[aminomethylphosphonic acid (AMPA) affects lipid catabolic process] which results in increased abundance of Malondialdehyde], in Neurons, Cell Line, Tumor (PMID 31874349)
- 6-hydroxy-2,5,7,8-tetramethylchroman-2-carboxylic acid inhibits the reaction [[aminomethylphosphonic acid (AMPA) affects nitric oxide metabolic process] which results in increased abundance of Nitric Oxide], in Neurons, Cell Line, Tumor (PMID 31874349)
- Acetylcysteine inhibits the reaction [[aminomethylphosphonic acid (AMPA) affects nitric oxide metabolic process] which results in increased abundance of Nitric Oxide], in Neurons, Cell Line, Tumor (PMID 31874349)
- aminomethylphosphonic acid (AMPA) affects nitric oxide metabolic process, in Neurons, Cell Line, Tumor (PMID 31874349)
- [aminomethylphosphonic acid (AMPA) affects nitric oxide metabolic process] which results in increased abundance of Nitric Oxide, in Neurons, Cell Line, Tumor (PMID 31874349)
- Silybin inhibits the reaction [[aminomethylphosphonic acid (AMPA) affects nitric oxide metabolic process] which results in increased abundance of Nitric Oxide], in Neurons, Cell Line, Tumor (PMID 31874349)
- [Glyphosate co-treated with 2,4-Dichlorophenoxyacetic Acid co-treated with mancozeb co-treated with Atrazine co-treated with aminomethylphosphonic acid (AMPA) co-treated with 2,4-Dichlorophenoxyacetic Acid metabolite co-treated with Ethylenethiourea co-treated with desethylatrazine] results in increased positive regulation of nitric oxide biosynthetic process, in THP-1 Cells (PMID 37236337)
- aminomethylphosphonic acid (AMPA) results in increased protein oxidation, in Prostate, Cell Line, Transformed (PMID 37047296)
- 6-hydroxy-2,5,7,8-tetramethylchroman-2-carboxylic acid inhibits the reaction [[aminomethylphosphonic acid (AMPA) affects reactive oxygen species metabolic process] which results in increased abundance of Reactive Oxygen Species], in Neurons, Cell Line, Tumor (PMID 31874349)
- Acetylcysteine inhibits the reaction [[aminomethylphosphonic acid (AMPA) affects reactive oxygen species metabolic process] which results in increased abundance of Reactive Oxygen Species], in Neurons, Cell Line, Tumor (PMID 31874349)
- aminomethylphosphonic acid (AMPA) affects reactive oxygen species metabolic process, in Neurons, Cell Line, Tumor (PMID 31874349)
- [aminomethylphosphonic acid (AMPA) affects reactive oxygen species metabolic process] which results in increased abundance of Reactive Oxygen Species, in Neurons, Cell Line, Tumor (PMID 31874349)
- Melatonin inhibits the reaction [[aminomethylphosphonic acid (AMPA) affects reactive oxygen species metabolic process] which results in increased abundance of Reactive Oxygen Species], in Neurons, Cell Line, Tumor (PMID 31874349)
- Silybin inhibits the reaction [[aminomethylphosphonic acid (AMPA) affects reactive oxygen species metabolic process] which results in increased abundance of Reactive Oxygen Species], in Neurons, Cell Line, Tumor (PMID 31874349)
- [Glyphosate results in increased abundance of aminomethylphosphonic acid (AMPA)] which affects regulation of DNA methylation, in Leukocytes (PMID 35377194)
- [Glyphosate results in increased abundance of aminomethylphosphonic acid (AMPA)] which results in increased transaminase activity, in Liver, Blood (PMID 36856429)
